Organism: Parafrankia sp. (strain EAN1pec)

Sub-pathway: 5-aminolevulinate from L-glutamyl-tRNA(Glu)
Step 1 of 2: Glutamyl-tRNA reductase, gene hemA (Franean1_6131), UniProt A8LDG7, EC 1.2.1.70
  (S)-4-amino-5-oxopentanoate + tRNA(Glu) + NADP(+) = L-glutamyl-tRNA(Glu) + NADPH + H(+) [RHEA:12344]
  Evidence for the pathway: by sequence model
Step 2 of 2: Glutamate-1-semialdehyde 2,1-aminomutase, gene hemL (Franean1_6123), UniProt A8LCD0, EC 5.4.3.8
  (S)-4-amino-5-oxopentanoate = 5-aminolevulinate [RHEA:14265]
  Cofactors: pyridoxal 5'-phosphate
  Location: Cytoplasm
  Evidence for the pathway: by sequence model

Pathway: protoporphyrin-IX biosynthesis (porphyrin-containing compound metabolism) in Parafrankia sp. (strain EAN1pec).
